Pathway: oxidative phosphorylation
Organism: Caenorhabditis elegans

Class: Energy metabolism

Member: Cytochrome c oxidase subunit 5A, mitochondrial, gene cox-5A, UniProt P55954
  Location: Mitochondrion inner membrane; Peripheral membrane protein; Matrix side
  Function: Component of the cytochrome c oxidase, the last enzyme in the mitochondrial electron transport chain which drives oxidative phosphorylation. The respiratory chain contains 3 multisubunit complexes succinate dehydrogenase (complex II, CII), ubiquinol-cytochrome c oxidoreductase (cytochrome b-c1 complex, complex III, CIII) and cytochrome c oxidase (complex IV, CIV), that cooperate to transfer electrons derived from NADH and succinate to molecular oxygen, creating an electrochemical gradient over the inner membrane that drives transmembrane transport and the ATP synthase. Cytochrome c oxidase is the component of the respiratory chain that catalyzes the reduction of oxygen to water. Electrons originating from reduced cytochrome c in the intermembrane space (IMS) are transferred via the dinuclear copper A center (CU(A)) of subunit 2 and heme A of subunit 1 to the active site in subunit 1, a binuclear center (BNC) formed by heme A3 and copper B (CU(B)). The BNC reduces molecular oxygen to 2 water molecules using 4 electrons from cytochrome c in the IMS and 4 protons from the mitochondrial matrix.
  Evidence for the pathway: by similarity
Member: Cytochrome c oxidase subunit 6A, mitochondrial, gene cox-6A, UniProt Q20779
  Location: Mitochondrion inner membrane; Single-pass membrane protein
  Function: Component of the cytochrome c oxidase, the last enzyme in the mitochondrial electron transport chain which drives oxidative phosphorylation. The respiratory chain contains 3 multisubunit complexes succinate dehydrogenase (complex II, CII), ubiquinol-cytochrome c oxidoreductase (cytochrome b-c1 complex, complex III, CIII) and cytochrome c oxidase (complex IV, CIV), that cooperate to transfer electrons derived from NADH and succinate to molecular oxygen, creating an electrochemical gradient over the inner membrane that drives transmembrane transport and the ATP synthase. Cytochrome c oxidase is the component of the respiratory chain that catalyzes the reduction of oxygen to water. Electrons originating from reduced cytochrome c in the intermembrane space (IMS) are transferred via the dinuclear copper A center (CU(A)) of subunit 2 and heme A of subunit 1 to the active site in subunit 1, a binuclear center (BNC) formed by heme A3 and copper B (CU(B)). The BNC reduces molecular oxygen to 2 water molecules unsing 4 electrons from cytochrome c in the IMS and 4 protons from the mitochondrial matrix.
  Evidence for the pathway: by similarity
Member: Cytochrome c oxidase subunit 1, gene ctc-1, UniProt P24893, EC 7.1.1.9
  4 Fe(II)-[cytochrome c] + O2 + 8 H(+)(in) => 4 Fe(III)-[cytochrome c] + 2 H2O + 4 H(+)(out) [RHEA:11436]
  Cofactors: heme, Cu cation
  Location: Mitochondrion inner membrane; Multi-pass membrane protein
  Function: Component of the cytochrome c oxidase, the last enzyme in the mitochondrial electron transport chain which drives oxidative phosphorylation. The respiratory chain contains 3 multisubunit complexes succinate dehydrogenase (complex II, CII), ubiquinol-cytochrome c oxidoreductase (cytochrome b-c1 complex, complex III, CIII) and cytochrome c oxidase (complex IV, CIV), that cooperate to transfer electrons derived from NADH and succinate to molecular oxygen, creating an electrochemical gradient over the inner membrane that drives transmembrane transport and the ATP synthase. Cytochrome c oxidase is the component of the respiratory chain that catalyzes the reduction of oxygen to water. Electrons originating from reduced cytochrome c in the intermembrane space (IMS) are transferred via the dinuclear copper A center (CU(A)) of subunit 2 and heme A of subunit 1 to the active site in subunit 1, a binuclear center (BNC) formed by heme A3 and copper B (CU(B)). The BNC reduces molecular oxygen to 2 water molecules using 4 electrons from cytochrome c in the IMS and 4 protons from the mitochondrial matrix.
  Evidence for the pathway: by similarity
